Reaction: NADH (MNXM10) + all-trans-beta-carotene (MNXM1108250) + H(+) (MNXM1) + O2 (MNXM735438) = beta-cryptoxanthin (MNXM729605) + NAD(+) (MNXM8) + H2O (WATER)
Mass and charge balanced.
Compounds:
- NADH (MNXM10; chebi:57945), C21H27N7O14P2, charge -2, SMILES NC(=O)C1=CN([C@@H]2O[C@H](COP(=O)([O-])OP(=O)([O-])OC[C@H]3O[C@@H](N4C=NC5=C4N=CN=C5N)[C@H](O)[C@@H]3O)[C@@H](O)[C@H]2O)C=CC1
- all-trans-beta-carotene (MNXM1108250; chebi:17579), C40H56, charge 0, SMILES CC1=C(/C=C/C(C)=C/C=C/C(C)=C/C=C/C=C(C)/C=C/C=C(C)/C=C/C2=C(C)CCCC2(C)C)C(C)(C)CCC1
- H(+) (MNXM1; mnx:PROTON), H, charge 1, SMILES [H+]
- O2 (MNXM735438; chebi:15379), O2, charge 0, SMILES O=O
- beta-cryptoxanthin (MNXM729605; chebi:10362), C40H56O, charge 0, SMILES CC1=C(/C=C/C(C)=C/C=C/C(C)=C/C=C/C=C(C)/C=C/C=C(C)/C=C/C2=C(C)C[C@@H](O)CC2(C)C)C(C)(C)CCC1
- NAD(+) (MNXM8; chebi:57540), C21H26N7O14P2, charge -1, SMILES NC(=O)C1=CC=C[N+]([C@@H]2O[C@H](COP(=O)([O-])OP(=O)([O-])OC[C@H]3O[C@@H](N4C=NC5=C4N=CN=C5N)[C@H](O)[C@@H]3O)[C@@H](O)[C@H]2O)=C1
- H2O (WATER; mnx:WATER), H2O, charge 0, SMILES [H]O[H]

The same reaction in each source database:
- ModelSEED: NADH + O2 + H+ + beta-Carotene = H2O + NAD + beta-Cryptoxanthin

Names: CrtZ; RXN-8025.d; beta-carotene 3,3'-monooxygenase; beta-carotene 3-hydroxylase
EC numbers: 1.14.13.129 (Transferred entry: 1.14.15.24)
Source identifiers: ModelSEED rxn28386
MetaNetX MNXR178271
